Reaction: geranyl-diphosphate diphosphate-lyase (cyclizing, beta-thujene-forming)
KEGG reaction R11842

Equation:
Geranyl diphosphate <=> beta-Thujene + Diphosphate

Compounds:
- Diphosphate (C00013, H4P2O7)
- Geranyl diphosphate (C00341, C10H20O7P2)
- beta-Thujene (C21702)

Enzymes:
- beta-thujene synthase (EC 4.2.3.177)

Cross-references:
- RHEA: 54075
